Category: Vasoconstrictor peptide
Organism: Homo sapiens
Source: ICELLNET, subfamily

Members (5):
1. EDN1, EDN2, EDN3, EDNRA, EDNRB